4-hydroxy-3-[(2E,6E)-farnesyl]-6-(pyridin-3-yl)-2H-pyran-2-one + NADPH + O2 + H(+) = 2-oxo-3-[(8S)-epoxy-(2E,6E)-farnesyl]-6-(pyridin-3-yl)-2H-pyran-4-olate + NADP(+) + H2O
Rhea reaction RHEA:64344

Participants:
- 4-hydroxy-3-[(2E,6E)-farnesyl]-6-(pyridin-3-yl)-2H-pyran-2-one [2-oxo-3-[(2E,6E)-farnesyl]-6-(pyridin-3-yl)-2H-pyran-4-olate]: CHEBI:149708; formula C25H30NO3, charge -1; SMILES CC(C)=CCC/C(C)=C/CC/C(C)=C/Cc1c([O-])cc(-c2cccnc2)oc1=O
- NADPH [NADPH(4−)]: CHEBI:57783; formula C21H26N7O17P3, charge -4; SMILES NC(=O)C1=CN([C@@H]2O[C@H](COP(=O)([O-])OP(=O)([O-])OC[C@H]3O[C@@H](n4cnc5c(N)ncnc54)[C@H](OP(=O)([O-])[O-])[C@@H]3O)[C@@H](O)[C@H]2O)C=CC1
- O2 [dioxygen]: CHEBI:15379; formula O2, charge 0; SMILES O=O
- H(+) [hydron]: CHEBI:15378; formula H, charge 1; SMILES [H+]
- 2-oxo-3-[(8S)-epoxy-(2E,6E)-farnesyl]-6-(pyridin-3-yl)-2H-pyran-4-olate: CHEBI:149709; formula C25H30NO4, charge -1; SMILES C/C(=C\Cc1c([O-])cc(-c2cccnc2)oc1=O)CC/C=C(\C)CC[C@@H]1OC1(C)C
- NADP(+) [NADP(3−)]: CHEBI:58349; formula C21H25N7O17P3, charge -3; SMILES NC(=O)c1ccc[n+]([C@@H]2O[C@H](COP(=O)([O-])OP(=O)([O-])OC[C@H]3O[C@@H](n4cnc5c(N)ncnc54)[C@H](OP(=O)([O-])[O-])[C@@H]3O)[C@@H](O)[C@H]2O)c1
- H2O [water]: CHEBI:15377; formula H2O, charge 0; SMILES O
Reaction SMILES (left to right): CC(C)=CCC/C(C)=C/CC/C(C)=C/CC1=C([O-])C=C(C2=CC=CN=C2)OC1=O.NC(=O)C1=CN([C@@H]2O[C@H](COP(=O)([O-])OP(=O)([O-])OC[C@H]3O[C@@H](N4C=NC5=C4N=CN=C5N)[C@H](OP(=O)([O-])[O-])[C@@H]3O)[C@@H](O)[C@H]2O)C=CC1.O=O.[H+]>>C/C(=C\CC1=C([O-])C=C(C2=CC=CN=C2)OC1=O)CC/C=C(\C)CC[C@@H]1OC1(C)C.NC(=O)C1=CC=C[N+]([C@@H]2O[C@H](COP(=O)([O-])OP(=O)([O-])OC[C@H]3O[C@@H](N4C=NC5=C4N=CN=C5N)[C@H](OP(=O)([O-])[O-])[C@@H]3O)[C@@H](O)[C@H]2O)=C1.[H]O[H]
Status: approved, chemically balanced.

Enzymes curated in Swiss-Prot (1 proteins, 1 organisms):
- Aspergillus fumigatus (strain ATCC MYA-4609 / CBS 101355 / FGSC A1100 / Af293) (Neosartorya fumigata): pyr5, FAD-dependent monooxygenase pyr5 (Q4WLD1; physiological direction left-to-right; experimental; PMID:20861902)

Literature: PMID:20861902
